Membrane Lipid Metabolism in Escherichia coli ETEC H10407
Subsystem of iETEC_1333, a genome-scale metabolic model of Escherichia coli ETEC H10407. It holds 52 reactions and 15 genes.

reaction | equation | compartment | EC | gene rule | PMID
ACOAD1f: Acyl-CoA dehydrogenase (butanoyl-CoA) | Butanoyl-CoA + Flavin adenine dinucleotide oxidized ⇌ Crotonoyl-CoA + Flavin adenine dinucleotide reduced | cytosol | 1.3.99.3, 1.3.8.1, 1.3.99.-, 1.3.3.6, 1.3.8.7 | ETEC_0246 | -
ECOAH1: 3-hydroxyacyl-CoA dehydratase (3-hydroxybutanoyl-CoA) | (S)-3-Hydroxybutanoyl-CoA ⇌ Crotonoyl-CoA + H2O | cytosol | 4.2.1.150, 4.2.1.17, 4.2.1.55 | ETEC_4121 or ETEC_2476 | -
ACOAD2f: Acyl-CoA dehydrogenase (hexanoyl-CoA) | Flavin adenine dinucleotide oxidized + Hexanoyl-CoA (n-C6:0CoA) ⇌ Flavin adenine dinucleotide reduced + Trans-Hex-2-enoyl-CoA | cytosol | 1.3.99.3 | ETEC_0246 | -
ECOAH2: 3-hydroxyacyl-CoA dehydratase (3-hydroxyhexanoyl-CoA) | (S)-3-Hydroxyhexanoyl-CoA ⇌ H2O + Trans-Hex-2-enoyl-CoA | cytosol | 4.2.1.17, 4.2.1.74 | ETEC_4121 or ETEC_2476 | -
ACOAD3f: Acyl-CoA dehydrogenase (octanoyl-CoA) | Flavin adenine dinucleotide oxidized + Octanoyl-CoA (n-C8:0CoA) ⇌ Flavin adenine dinucleotide reduced + Trans-Oct-2-enoyl-CoA | cytosol | 1.3.99.3, 1.3.99.-, 1.3.3.6, 1.3.8.8, 1.3.8.7 | ETEC_0246 | -
ECOAH3: 3-hydroxyacyl-CoA dehydratase (3-hydroxyoctanoyl-CoA) | (S)-3-Hydroxyoctanoyl-CoA ⇌ H2O + Trans-Oct-2-enoyl-CoA | cytosol | 4.2.1.17, 4.2.1.74 | ETEC_4121 or ETEC_2476 | -
ACOAD4f: Acyl-CoA dehydrogenase (decanoyl-CoA) | Decanoyl-CoA (n-C10:0CoA) + Flavin adenine dinucleotide oxidized ⇌ Trans-Dec-2-enoyl-CoA + Flavin adenine dinucleotide reduced | cytosol | 1.3.99.3 | ETEC_0246 | -
ECOAH4: 3-hydroxyacyl-CoA dehydratase (3-hydroxydecanoyl-CoA) | (S)-3-Hydroxydecanoyl-CoA ⇌ Trans-Dec-2-enoyl-CoA + H2O | cytosol | 4.2.1.17, 4.2.1.74 | ETEC_4121 or ETEC_2476 | -
ACOAD5f: Acyl-CoA dehydrogenase (dodecanoyl-CoA) | Dodecanoyl-CoA (n-C12:0CoA) + Flavin adenine dinucleotide oxidized ⇌ Trans-Dodec-2-enoyl-CoA + Flavin adenine dinucleotide reduced | cytosol | 1.3.99.3, 1.3.99.-, 1.3.3.6, 1.3.8.8, 1.3.8.7 | ETEC_0246 | -
ECOAH5: 3-hydroxyacyl-CoA dehydratase (3-hydroxydodecanoyl-CoA) | (S)-3-Hydroxydodecanoyl-CoA ⇌ Trans-Dodec-2-enoyl-CoA + H2O | cytosol | 4.2.1.17, 4.2.1.74 | ETEC_4121 or ETEC_2476 | -
ACOAD6f: Acyl-CoA dehydrogenase (tetradecanoyl-CoA) | Flavin adenine dinucleotide oxidized + Tetradecanoyl-CoA (n-C14:0CoA) ⇌ Flavin adenine dinucleotide reduced + Trans-Tetradec-2-enoyl-CoA | cytosol | 1.3.99.3, 1.3.8.9, 1.3.99.-, 1.3.3.6, 1.3.8.8, 1.3.8.7 | ETEC_0246 | -
CTECOAI6_copy1: 3-cis-2-trans-enoyl-CoA isomerase | Tetradecenoyl-CoA (n-C14:1CoA) ⇌ Trans-Tetradec-2-enoyl-CoA | cytosol | 5.3.3.8 | ETEC_4121 | -
ECOAH6: 3-hydroxyacyl-CoA dehydratase (3-hydroxytetradecanoyl-CoA) | (S)-3-Hydroxytetradecanoyl-CoA ⇌ H2O + Trans-Tetradec-2-enoyl-CoA | cytosol | 4.2.1.17, 4.2.1.74 | ETEC_4121 or ETEC_2476 | -
ACOAD8f: Acyl-CoA dehydrogenase (octadecanoyl-CoA) | Flavin adenine dinucleotide oxidized + Stearoyl-CoA (n-C18:0CoA) ⇌ Flavin adenine dinucleotide reduced + Trans-Octadec-2-enoyl-CoA | cytosol | - | ETEC_0246 | -
CTECOAI8_copy1: 3-cis-2-trans-enoyl-CoA isomerase | Octadecenoyl-CoA (n-C18:1CoA) ⇌ Trans-Octadec-2-enoyl-CoA | cytosol | 5.3.3.8 | ETEC_4121 | -
ECOAH8: 3-hydroxyacyl-CoA dehydratase (3-hydroxyoctadecanoyl-CoA) | (S)-3-Hydroxyoctadecanoyl-CoA ⇌ H2O + Trans-Octadec-2-enoyl-CoA | cytosol | 4.2.1.134, 4.2.1.17 | ETEC_4121 or ETEC_2476 | -
CTECOAI7_copy1: 3-cis-2-trans-enoyl-CoA isomerase | Hexadecenoyl-CoA (n-C16:1CoA) ⇌ Trans-Hexadec-2-enoyl-CoA | cytosol | 5.3.3.8 | ETEC_4121 | -
ACOAD7f: Acyl-CoA dehydrogenase (hexadecanoyl-CoA) | Flavin adenine dinucleotide oxidized + Palmitoyl-CoA (n-C16:0CoA) ⇌ Flavin adenine dinucleotide reduced + Trans-Hexadec-2-enoyl-CoA | cytosol | 1.3.99.3, 1.3.8.9, 1.3.99.-, 1.3.3.6, 1.3.8.8, 1.3.8.7 | ETEC_0246 | -
ECOAH7: 3-hydroxyacyl-CoA dehydratase (3-hydroxyhexadecanoyl-CoA) | (S)-3-Hydroxyhexadecanoyl-CoA ⇌ H2O + Trans-Hexadec-2-enoyl-CoA | cytosol | 4.2.1.17, 4.2.1.74 | ETEC_4121 or ETEC_2476 | -
CTECOAI8_copy2: 3-cis-2-trans-enoyl-CoA isomerase | Octadecenoyl-CoA (n-C18:1CoA) → Trans-Octadec-2-enoyl-CoA | cytosol | 5.3.3.8 | ETEC_4121 | -
CTECOAI7_copy2: 3-cis-2-trans-enoyl-CoA isomerase | Hexadecenoyl-CoA (n-C16:1CoA) → Trans-Hexadec-2-enoyl-CoA | cytosol | 5.3.3.8 | ETEC_4121 | -
CTECOAI6_copy2: 3-cis-2-trans-enoyl-CoA isomerase | Tetradecenoyl-CoA (n-C14:1CoA) → Trans-Tetradec-2-enoyl-CoA | cytosol | 5.3.3.8 | ETEC_4121 | -
ACACT1r: Acetyl-CoA C-acetyltransferase | 2 Acetyl-CoA ⇌ Acetoacetyl-CoA + Coenzyme A | cytosol | 2.3.1.9 | ETEC_2358 or ETEC_2477 or ETEC_4120 | -
HACD1: 3-hydroxyacyl-CoA dehydrogenase (acetoacetyl-CoA) | Acetoacetyl-CoA + H+ + Nicotinamide adenine dinucleotide - reduced ⇌ (S)-3-Hydroxybutanoyl-CoA + Nicotinamide adenine dinucleotide | cytosol | 1.1.1.35 | ETEC_4121 or ETEC_2476 | -
HACD1i: 3-hydroxyacyl-CoA dehydrogenase (acetoacetyl-CoA) | (S)-3-Hydroxybutanoyl-CoA + Nicotinamide adenine dinucleotide → Acetoacetyl-CoA + H+ + Nicotinamide adenine dinucleotide - reduced | cytosol | 1.1.1.35 | ETEC_4121 or ETEC_2476 | -
ACACT2r: Acetyl-CoA C-acyltransferase (butanoyl-CoA) (r) | Acetyl-CoA + Butanoyl-CoA ⇌ 3-Oxohexanoyl-CoA + Coenzyme A | cytosol | 2.3.1.9, 2.3.1.16 | ETEC_2477 or ETEC_4120 | -
HACD2: 3-hydroxyacyl-CoA dehydrogenase (3-oxohexanoyl-CoA) | 3-Oxohexanoyl-CoA + H+ + Nicotinamide adenine dinucleotide - reduced ⇌ (S)-3-Hydroxyhexanoyl-CoA + Nicotinamide adenine dinucleotide | cytosol | 1.1.1.35, 1.1.1.211 | ETEC_4121 or ETEC_2476 | -
HACD2i: 3-hydroxyacyl-CoA dehydrogenase (3-oxohexanoyl-CoA) | (S)-3-Hydroxyhexanoyl-CoA + Nicotinamide adenine dinucleotide → 3-Oxohexanoyl-CoA + H+ + Nicotinamide adenine dinucleotide - reduced | cytosol | 1.1.1.35, 1.1.1.211 | ETEC_4121 or ETEC_2476 | -
ACACT3r: Acetyl-CoA C-acyltransferase (hexanoyl-CoA) (r) | Acetyl-CoA + Hexanoyl-CoA (n-C6:0CoA) ⇌ 3-Oxooctanoyl-CoA + Coenzyme A | cytosol | 2.3.1.9 | ETEC_2477 or ETEC_4120 | -
HACD3: 3-hydroxyacyl-CoA dehydrogenase (3-oxooctanoyl-CoA) | 3-Oxooctanoyl-CoA + H+ + Nicotinamide adenine dinucleotide - reduced ⇌ (S)-3-Hydroxyoctanoyl-CoA + Nicotinamide adenine dinucleotide | cytosol | 1.1.1.35, 1.1.1.211 | ETEC_4121 or ETEC_2476 | -
HACD3i: 3-hydroxyacyl-CoA dehydrogenase (3-oxooctanoyl-CoA) | (S)-3-Hydroxyoctanoyl-CoA + Nicotinamide adenine dinucleotide → 3-Oxooctanoyl-CoA + H+ + Nicotinamide adenine dinucleotide - reduced | cytosol | 1.1.1.35, 1.1.1.211 | ETEC_2476 or ETEC_4121 | -
ACACT4r: Acetyl-CoA C-acyltransferase (octanoyl-CoA) (r) | Acetyl-CoA + Octanoyl-CoA (n-C8:0CoA) ⇌ 3-Oxodecanoyl-CoA + Coenzyme A | cytosol | 2.3.1.9, 2.3.1.16 | ETEC_2477 or ETEC_4120 | -
HACD4: 3-hydroxyacyl-CoA dehydrogenase (3-oxodecanoyl-CoA) | 3-Oxodecanoyl-CoA + H+ + Nicotinamide adenine dinucleotide - reduced ⇌ (S)-3-Hydroxydecanoyl-CoA + Nicotinamide adenine dinucleotide | cytosol | 1.1.1.35, 1.1.1.211 | ETEC_4121 or ETEC_2476 | -
HACD4i: 3-hydroxyacyl-CoA dehydrogenase (3-oxodecanoyl-CoA) | (S)-3-Hydroxydecanoyl-CoA + Nicotinamide adenine dinucleotide → 3-Oxodecanoyl-CoA + H+ + Nicotinamide adenine dinucleotide - reduced | cytosol | 1.1.1.35, 1.1.1.211 | ETEC_4121 or ETEC_2476 | -
ACACT5r: Acetyl-CoA C-acyltransferase (decanoyl-CoA) (r) | Acetyl-CoA + Decanoyl-CoA (n-C10:0CoA) ⇌ 3-Oxododecanoyl-CoA + Coenzyme A | cytosol | 2.3.1.9 | ETEC_2477 or ETEC_4120 | -
HACD5: 3-hydroxyacyl-CoA dehydrogenase (3-oxododecanoyl-CoA) | 3-Oxododecanoyl-CoA + H+ + Nicotinamide adenine dinucleotide - reduced ⇌ (S)-3-Hydroxydodecanoyl-CoA + Nicotinamide adenine dinucleotide | cytosol | 1.1.1.35, 1.1.1.211 | ETEC_4121 or ETEC_2476 | -
HACD5i: 3-hydroxyacyl-CoA dehydrogenase (3-oxododecanoyl-CoA) | (S)-3-Hydroxydodecanoyl-CoA + Nicotinamide adenine dinucleotide → 3-Oxododecanoyl-CoA + H+ + Nicotinamide adenine dinucleotide - reduced | cytosol | 1.1.1.35, 1.1.1.211 | ETEC_4121 or ETEC_2476 | -
ACACT6r: Acetyl-CoA C-acyltransferase (dodecanoyl-CoA) (r) | Acetyl-CoA + Dodecanoyl-CoA (n-C12:0CoA) ⇌ 3-Oxotetradecanoyl-CoA + Coenzyme A | cytosol | 2.3.1.9, 2.3.1.16 | ETEC_2477 or ETEC_4120 | -
HACD6: 3-hydroxyacyl-CoA dehydrogenase (3-oxotetradecanoyl-CoA) | 3-Oxotetradecanoyl-CoA + H+ + Nicotinamide adenine dinucleotide - reduced ⇌ (S)-3-Hydroxytetradecanoyl-CoA + Nicotinamide adenine dinucleotide | cytosol | 1.1.1.35, 1.1.1.211 | ETEC_4121 or ETEC_2476 | -
HACD6i: 3-hydroxyacyl-CoA dehydrogenase (3-oxotetradecanoyl-CoA) | (S)-3-Hydroxytetradecanoyl-CoA + Nicotinamide adenine dinucleotide → 3-Oxotetradecanoyl-CoA + H+ + Nicotinamide adenine dinucleotide - reduced | cytosol | 1.1.1.35, 1.1.1.211 | ETEC_4121 or ETEC_2476 | -
ACACT7r: Acetyl-CoA C-acyltransferase (tetradecanoyl-CoA) (r) | Acetyl-CoA + Tetradecanoyl-CoA (n-C14:0CoA) ⇌ 3-Oxohexadecanoyl-CoA + Coenzyme A | cytosol | 2.3.1.9, 2.3.1.16, 2.3.1.155 | ETEC_2477 or ETEC_4120 | -
HACD7: 3-hydroxyacyl-CoA dehydrogenase (3-oxohexadecanoyl-CoA) | 3-Oxohexadecanoyl-CoA + H+ + Nicotinamide adenine dinucleotide - reduced ⇌ (S)-3-Hydroxyhexadecanoyl-CoA + Nicotinamide adenine dinucleotide | cytosol | 1.1.1.35, 1.1.1.211 | ETEC_4121 or ETEC_2476 | -
HACD7i: 3-hydroxyacyl-CoA dehydrogenase (3-oxohexadecanoyl-CoA) | (S)-3-Hydroxyhexadecanoyl-CoA + Nicotinamide adenine dinucleotide → 3-Oxohexadecanoyl-CoA + H+ + Nicotinamide adenine dinucleotide - reduced | cytosol | 1.1.1.35, 1.1.1.211 | ETEC_4121 or ETEC_2476 | -
ACACT8r: Acetyl-CoA acyltransferase (hexadecanoyl-CoA), (r) | 3-Oxooctadecanoyl-CoA + Coenzyme A ⇌ Acetyl-CoA + Palmitoyl-CoA (n-C16:0CoA) | cytosol | - | ETEC_2477 or ETEC_4120 | -
ACCOAC: Acetyl-CoA carboxylase | Acetyl-CoA + ATP + Bicarbonate → ADP + H+ + Malonyl CoA + Phosphate | cytosol | 6.4.1.2 | ETEC_0180 and ETEC_2452 and ETEC_3514 and ETEC_3515 | -
MCOATA: Malonyl-CoA-ACP transacylase | Acyl carrier protein + Malonyl CoA ⇌ Coenzyme A + Malonyl-[acyl-carrier protein] | cytosol | 2.3.1.85, 2.3.1.86, 2.3.1.0, 2.3.1.39, 2.3.1.- | ETEC_1159 and ETEC_1157 | -
KAS14: Beta-ketoacyl-ACP synthase | Acetyl-ACP + H+ + Malonyl-[acyl-carrier protein] → Acyl carrier protein + Acetoacetyl-ACP + CO2 | cytosol | 2.3.1.180, 2.3.1.85, 2.3.1.86, 2.3.1.179, 2.3.1.-, 2.3.1.41 | ETEC_2459 or ETEC_1160 | -
ACOATA: Acetyl-CoA ACP transacylase | Acyl carrier protein + Acetyl-CoA ⇌ Acetyl-ACP + Coenzyme A | cytosol | 2.3.1.180, 2.3.1.85, 2.3.1.86, 2.3.1.179, 2.3.1.-, 2.3.1.38, 2.3.1.41 | ETEC_1159 and ETEC_1156 | -
KAS15: Beta-ketoacyl-ACP synthase (2) | Acetyl-CoA + H+ + Malonyl-[acyl-carrier protein] → Acetoacetyl-ACP + CO2 + Coenzyme A | cytosol | 2.3.1.180 | ETEC_1156 | -
MACPD: Malonyl-ACP decarboxylase | H+ + Malonyl-[acyl-carrier protein] → Acetyl-ACP + CO2 | cytosol | 4.1.1.87 | ETEC_2459 | -
HACD8: 3-hydroxyacyl-CoA dehydrogenase (3-oxooctadecanoyl-CoA), peroxisomal | 3-Oxooctadecanoyl-CoA + H+ + Nicotinamide adenine dinucleotide - reduced ⇌ (S)-3-Hydroxyoctadecanoyl-CoA + Nicotinamide adenine dinucleotide | cytosol | 1.1.1.35 | ETEC_4121 or ETEC_2476 | -
HACD8i: 3-hydroxyacyl-CoA dehydrogenase (3-oxooctadecanoyl-CoA) | (S)-3-Hydroxyoctadecanoyl-CoA + Nicotinamide adenine dinucleotide → 3-Oxooctadecanoyl-CoA + H+ + Nicotinamide adenine dinucleotide - reduced | cytosol | 1.1.1.35 | ETEC_4121 or ETEC_2476 | -

Genes: ETEC_2358, ETEC_2477, ETEC_4120, ETEC_0180, ETEC_2452, ETEC_3514, ETEC_3515, ETEC_0246, ETEC_1159, ETEC_1156, ETEC_4121, ETEC_2476, ETEC_2459, ETEC_1160, ETEC_1157